Relations of Homo sapiens TMPRSS11F in Comparative Toxicogenomics Database, through Pathway Commons

TMPRSS11F is affected by Lactic Acid [PMID 30851411]; N(alpha)-methyl-L-tryptophan [PMID 31054353]; S-(1,2-dichlorovinyl)-L-cysteine [PMID 35811015]; aflatoxin B1 [PMID 27153756]; benzo[a]pyrene [PMID 27901495]; copper(II) sulfate [PMID 19549813]; cyclosporin A [PMID 27989131]; ethylparaben [PMID 37690743]; lipopolysaccharide [PMID 35811015].